PIK3C2A: pathway-derived functional interactions
Reactome functional interaction network. Organism: Homo sapiens.

- PIK3C2A is acted on by [activation] ITGAV, ITGB3, VTN.
- PIK3C2A is acted on by [catalysis] PTK2, PTK2B.
- PIK3C2A is functionally linked, without direction, to [same complex, shared input] AAK1, ADRB2, AGFG1, AP2A1, AP2A2, AP2B1, AP2M1, AP2S1, APOB, AREG, ARRB1, ARRB2, AVP, AVPR2, BTC, CBL, CD3D, CD3G, CD4, CFTR, CHRM2, CLTA, CLTB, CLTC, CLTCL1, DAB2, DVL2, EGF, EGFR, EPGN, EPN1, EPN2, EPS15, EPS15L1, EREG, FCHO1, FCHO2, FZD4, GRB2, HBEGF, HGS, IGF2R, IL7R, ITSN1, KIAA0319, LDLR, LDLRAP1, LRP2, M6PR, NECAP1, PICALM, REPS1, REPS2, RPS27A, SCARB2, SGIP1, SH3GL2, SH3KBP1, SLC18A3, SLC2A8, STAM, STAM2, STON2, SYT1, SYT2, SYT9, TF, TFRC, TGFA, TGOLN2, UBA52, UBB, UBC, VAMP2, VAMP3, VAMP4, VAMP7, VAMP8, WNT5A.
- PIK3C2A is functionally linked, without direction, to [shared input] AMPH, BIN1, FNBP1, FNBP1L, PACSIN2, SNX9, TRIP10.